Relations of Homo sapiens WWP1 in Comparative Toxicogenomics Database, through Pathway Commons
Pathway Commons computed the links between genes from records about chemicals. Many just mean that two genes share a chemical or a treatment in the cited papers.

WWP1 is affected by (-)-epigallocatechin 3-gallate [PMID 22079256]; FR900359 [PMID 37730182]; N(alpha)-methyl-L-tryptophan [PMID 31054353]; Selenium [PMID 19244175]; Vitamin E [PMID 19244175]; aflatoxin B1 [PMID 27153756]; aristolochic acid A [PMID 33212167]; benzo[a]pyrene diol epoxide I [PMID 19150397, 20018196]; cadmium atom [PMID 24376830]; caffeine [PMID 35688186]; cisplatin [PMID 27392435]; cobalt dichloride [PMID 19376846]; copper(II) sulfate [PMID 19549813]; coumestrol [PMID 19167446]; cyclosporin A [PMID 25562108]; dicrotophos [PMID 28302478]; ethyl methanesulfonate [PMID 23649840]; methyl methanesulfonate [PMID 23649840]; paracetamol [PMID 21420995]; potassium chromate [PMID 22079256]; sodium arsenite [PMID 33939924]; temozolomide [PMID 31758290]; testosterone [PMID 33359661]; valproic acid [PMID 19101580, 29154799].
WWP1 is in a complex with CAPRIN1.